PYP1 (SGD:S000004955)
Organism: Saccharomyces cerevisiae S288C
Type: Gene Ontology causal activity model

Annotated activities:
- PYP1 acts in alditol phosphate metabolic process [mutant phenotype: PMID 30240188]
- PYP1 has ribitol-5-phosphatase activity [direct assay: PMID 30240188]
- PYP1 has sn-glycerol 1-phosphatase activity [direct assay: PMID 26071590]
- PYP1 has sn-glycerol 3-phosphatase activity [direct assay: PMID 30240188]
- PYP1 has sorbitol-6-phosphatase activity [direct assay: PMID 30240188]
Other statements:
- PYP1 (located in cytoplasm) [high throughput direct assay: PMID 14562095]
- PYP1 (located in nucleus) [high throughput direct assay: PMID 14562095]